Candidate Homo sapiens genes, from OCR of the figure and alias matching: IGF1, LIPE, COG2, MTOR, PIK3CA, PIK3CB, PIK3CD, PIK3CG, PIK3R3, PIK3R4, PIK3R5, PIK3R6, PIK3R1, PIK3R2, AKT1, AKT2, AKT3

Caption: GH and IGF-1 Regulation of Three Metabolic Pathways. GH inhibits glucose uptake in peripheral tissues and promotes hepatic gluconeogenesis and glycogenolysis, while IGF-1 stabilizes blood glucose levels by enhancing glucose utilization and insulin sensitivity. In lipid metabolism, GH activates hormone-sensitive lipase (HSL), promoting triglyceride breakdown in adipose tissue and steroidogenesis in adrenal glands, and reducing total cholesterol (TC) and low-density lipoprotein cholesterol (LDL-C) levels, with IGF-1 complementing these effects by improving lipid profiles. In protein metabolism, GH and IGF-1 enhance protein synthesis through the PI3K/Akt/mTOR signaling pathway, with GH also increasing amino acid uptake and reducing protein degradation, thereby stabilizing protein metabolism. GH, Growth Hormone; IGF-1, Insulin-like Growth Factor 1; HSL, Hormone-Sensitive Lipase; TC, Total Cholesterol; LDL-C, Low-Density Lipoprotein Cholesterol; GLU, Glucose; PI3K/Akt/mTOR, Phosphoinositide 3-Kinase/Protein Kinase B/Mechanistic Target of Rapamycin. Arrows: Red, Promote; Blue, Inhibit; Green, Stabilize
Paper: Research progress in abnormal carbohydrate, lipid, and protein metabolism in children with isolated growth hormone deficiency. Tingting Zhao, et al. Front Endocrinol (Lausanne). 2025;16(NA). PMC12137107, F1
Pathway figure: GH and IGF-1 Regulation of Three Metabolic Pathways
